Pathway figure: WNT signaling pathway with differentially expressed proteins (DEPs)
Paper: Proteomic Analysis of Biomarkers Predicting Treatment Response in Patients with Head and Neck Cancers. Emeshaw Damtew Zebene, et al. Int J Mol Sci. 2024 Dec;25(23). PMC11641594, F8
Text mining of the figure suggests these Homo sapiens genes: RNF43, NLK, NOTUM, CBY1, CER1, APC, SMAD4, SOST, SMAD3, BAMBI, SKP1, RBX1, STOM, RHOA, ROCK2, INVS, RYK

Caption: WNT signaling pathway with differentially expressed proteins (DEPs). The up-regulated DEPs are highlighted in red and the down-regulated DEPs are highlighted in green
